hydrogenobyrinate a,c-diamide (cpd40929) in ModelSEED biochemistry

formula C45H58N6O12-4, charge -4; SMILES C/C1=C2/N=C(/C=C3\[NH+]=C(/C(C)=C4\N[C@@](C)([C@@H]5N=C1[C@](C)(CCC(=O)[O-])[C@H]5CC(=O)[O-])[C@@](C)(CC(N)=O)[C@@H]4CCC(=O)[O-])[C@@](C)(CC(N)=O)[C@@H]3CCC(=O)[O-])C(C)(C)[C@@H]2CCC(=O)[O-]; InChIKey JJMDOVLPFPOLFZ-IPUCCYEASA-J

ChEBI 77874

Formed in:
- 2 H2O + 2 ATP + 2 L-Glutamine + hydrogenobyrinate <=> 2 ADP + 2 Phosphate + 2 L-Glutamate + 2 H+ + hydrogenobyrinate a,c-diamide (rxn48762)
Consumed in:
- H2O + ATP + Co2+ + hydrogenobyrinate a,c-diamide <=> ADP + Phosphate + 2 H+ + Cob(II)yrinate diamide (rxn48980)